DPYSL2
Type: protein
Organism: Homo sapiens
Identifier: Q16555
Protein name: Dihydropyrimidinase-related protein 2

Curated causal relations that act on it:
1. ROCK2 (Rho-associated protein kinase 2) up-regulates DPYSL2 by phosphorylation at Thr555 (DNIPRRTtQRIVAPP).
  Evidence (PMID 10818093; Homo sapiens, neuron): Rho-kinase phosphorylated crmp-2 at thr-555 in vitro.we demonstrated that crmp-2 is phosphorylated by rho-kinase in drg neurons during lpa-induced growth cone collapse.
2. TTBK1 (Tau-tubulin kinase 1) up-regulates the activity of DPYSL2 by phosphorylation at Thr514 (SVTPKTVtPASSAKT).
  Evidence (PMID 32019603; Homo sapiens): TTBK1 induces complex formation of pCRMP2 with pTau. These data suggest that TTBK1-induced T514 CRMP2 phosphorylation is dependent on both S522 phosphorylation by Cdk5 and T555 phosphorylation by RhoK.
3. CDK5 (Cyclin-dependent kinase 5) down-regulates the activity of DPYSL2 by phosphorylation at Ser522 (PASSAKTsPAKQQAP).
  Evidence (PMID 25040932; Homo sapiens, neuron): Cdk5 and DYRK2 phosphorylate CRMP2 and CRMP4, respectively, priming these proteins at S522 before their subsequent phosphorylation by GSK-3b at T509, T516 and S518 e CRMP2 phosphorylation by GSK-3b disrupts its interaction with tubulin (Yamashita & Goshima, 2012), leading to growth inhibition
4. GSK3B (Glycogen synthase kinase-3 beta) down-regulates the activity of DPYSL2 by phosphorylation at Thr514 (SVTPKTVtPASSAKT), Ser518 (KTVTPASsAKTSPAK), Thr509 (PVCEVSVtPKTVTPA).
  Evidence (PMID 15652488; Rattus norvegicus, neuron): Here, we showed that glycogen synthase kinase-3beta (gsk-3beta) phosphorylated crmp-2 at thr-514 and inactivated it
  Evidence (PMID 25040932; Homo sapiens): Cdk5 and DYRK2 phosphorylate CRMP2 and CRMP4, respectively, priming these proteins at S522 before their subsequent phosphorylation by GSK-3b at T509, T516 and S518 e CRMP2 phosphorylation by GSK-3b disrupts its interaction with tubulin (Yamashita & Goshima, 2012), leading to growth inhibition
  Evidence (PMID 15652488; Rattus norvegicus, neuron): Ser-518 is also a potential phosphorylation site of CRMP-2 by GSK-3_.
5. ROCK1 (Rho-associated protein kinase 1) acts, with unknown effect, on DPYSL2 by phosphorylation at Thr555 (DNIPRRTtQRIVAPP).
  Evidence (PMID 10818093; Chlorocebus aethiops): We produced an antibody that specifically recognizes CRMP-2 phosphorylated at Thr-555. Using this antibody, we found that Rho-kinase phosphorylated CRMP-2 downstream of Rho in COS7 cells.